Protein: GRAP2 (GRB2 related adaptor protein 2)
Species: Homo sapiens
Database: PhosphoSitePlus regulatory sites
Protein type: Adaptor/scaffold
UniProt: O75791

Modified sites with a known effect (2):
- Y45 phosphorylation: ELGSQEGyVPKNFID | domain SH3_1 | process: transcription, induced; signaling pathway regulation | note: induces TCR signaling | PMID 33931484
- T262 phosphorylation: ALMHRRHtDPVQLQA | function: intracellular localization; activity, inhibited; phosphorylation | note: PLC-gamma phosphorylation. Gads functions as a regulated modulator of cellular signaling to TCR signaling | PMID 25452106
